Organism: Mus musculus
Source: PhosphoSitePlus regulatory sites

Modified sites with a known effect (6):
- Y433 phosphorylation: NREHLSVyAVVVIAS | function: molecular association, regulation; intracellular localization | process: neural plasticity; signaling pathway regulation | protein binding: TrkB (induced); Fyn (induced) | other binding: Other (induced) | note: induces binding to cholesterol and fluoxetine, induces BDNF signaling | PMID 33606976
- S478 phosphorylation: SNDDDSAsPLHHISN | function: molecular association, regulation | process: cytoskeletal reorganization | protein binding: TIAM1 (induced) | note: impaired hippocampal LTP, and impaired memory in water maize and novel object recognition ; dendritic spine density in response to BDNF; dendritic growth | PMID 17341134; 23064382
- Y515 phosphorylation: PVIENPQyFGITNSQ | function: receptor internalization, altered; phosphorylation; enzymatic activity, induced | process: neural plasticity; cell growth, inhibited; cell differentiation, induced; signaling pathway regulation; cell growth, altered | note: MEK/ERK1/1 pathway | PMID 11877382; 14581459; 21562256; 31914388
- Y706 phosphorylation: DVYSTDYyRVGGHTM | domain PK_Tyr_Ser-Thr | function: activity, induced | process: neural plasticity | PMID 37777961; 38100348
- Y816 phosphorylation: LAKASPVyLDILG__ | function: receptor internalization, induced; molecular association, regulation; intracellular localization; phosphorylation; enzymatic activity, induced | process: neural plasticity; apoptosis, inhibited; transcription, induced; signaling pathway regulation | protein binding: PLCG1 (induced); AP2M1 (induced) | PMID 21543608; 27680698; 31004063; 32358047; 32427585; 34343610; 36682419
- Y816 sn: LAKASPVyLDILG__ | function: protein degradation; molecular association, regulation; ubiquitination; intracellular localization; protein conformation; phosphorylation | process: endocytosis, induced; signaling pathway regulation | protein binding: AP2M1 (induced); PLCG1 (disrupted) | note: decreases phosphorylation of itself, impairs BDNF signaling | PMID 36682419

Protein: Ntrk2 (neurotrophic tyrosine kinase, receptor, type 2)
Protein type: EC 2.7.10.1; KINASE; Kinase, protein; Membrane protein, integral; Protein kinase, TK; Protein kinase, tyrosine (receptor)
UniProt: P15209
